Pathway figure: Signals from Mb-TNFA/TNFR2 stimulate HIF-1A, CXCR4, and PD-L1
Paper: Understanding the role of TNFR2 signaling in the tumor microenvironment of breast cancer. Ali Mussa, et al. J Exp Clin Cancer Res. 2024;43(NA). PMC11603874, F8
Candidate Homo sapiens genes, from OCR of the figure and alias matching: EGFR, JUN, MYC, CXCR4, BCL9, STAT3, TRA, VHL, ATF4, CD47, CXCL12, REL, OAT

Caption: Signals from Mb-TNF-α/TNFR2 stimulate HIF-1α, CXCR4, and PD-L1. Binding of Mb-TNF-α to TNFR2 activates the HIF-1α, CXCR4, and PD-L1 pathways. In the HIF-1α pathway, TNFR2 signals activate STAT3, mTOR, MYC, Notch, NF-κB, EGFR/ERK/Akt, PI3K/Akt, and PI3K/Akt/mTOR. HIF-1α can also activate BCL9, stimulating Wnt/β-catenin, which interacts with TRAF2, leading to TRAF 3, 5, and 6 accumulations inducing NF-κB activation. NF-κB subunits bind to specific sequences in the HIF-1α promoter, enhancing its stimulation. TRAF 6 can directly mediate HIF-1α activation via ubiquitination of K63. EGFR/ERK/Akt-mediated IκBα phosphorylation can also activate HIF-1α, creating a positive feedback loop of several signaling pathways. LIN28, activated by HIF-1α, upregulates TNFR2 expression. IKKβ and HIF-1α possess shared residues targeted at PHD1. FIH inhibits IKKε, preventing its binding to TRAF3/TBK1 proteins. In the CXCR4 pathway, TNFR2 signals stimulate NF-κB, HER2, PI3K, Akt, mTOR, Wnt/βcatenin, the RAS/RAF/MEK/ERK pathway, and JAK/STAT. NF-κB subunits bind to CXCR4 and CXCL-12 promoters, inducing its overexpression. HIF-1α, NF-κB, TGF-β, and HER2 can also enhance CXCR4 expression. VHL, a negative regulator of HIF-1α, down-regulates CXCR4, but is inactive in most solid tumors, leading to CXCR4 overexpression. In the PD-L1 pathway, TNFR2 signals activate EGFR/ERK1/2/Akt and PI3K/Akt/ERK1/2, which in turn promote NF-κB, HIF-1α, cJUN, STAT3, and JAK/STAT3, up-regulating PD-L1. NF-κB-p65 binds to the PD-L1 promoter, enhancing its expression. The PI3K/Akt/ERK1/2 pathway also stimulates Mucin-1, activating HER2, EGFR, and MYC, which further up-regulate PD-L1. Inhibition of NF-κB-p65 via BAY 11–7082 and JSH-23 abolished PD-L1 overexpression. These pathways support BC growth, development, immune escape, drug resistance, angiogenesis, and metastasis. TNFR2, tumor necrosis receptor type 2; Mb-TNF-α, membrane-bound tumor necrosis factor; TRAF, TNF receptor associated factor; PI3K, phosphoinositide 3-kinases; Akt, protein kinase B/serine-threonine kinase; mTOR, mammalian (or mechanistic) target of rapamycin; EGFR, epidermal growth factor receptor; VEGF, vascular endothelial growth factor; ERK, extracellular signal-regulated kinase; MYC, cellular myelocytomatosis; STAT, signal transducer and activator of transcriptions; IL-6, interleukin 6; IL-10, interleukin 10; COX-2, cyclooxygenase-2; TGF-β, transforming-growth factor β; HIF-1α, hypoxia inducible factor 1 alpha; CXCR4, C-X-C chemokine receptor 4; HRE, hypoxia response element; VHL, Von Hppel Lindau; PD-L1, programmed cell death ligand 1; T6BD, TRAF 6 binding domain; PHD1, prolyl-hydroxylase 1; FIH, Factor-inhibiting HIF-1α; Bcl-2, B cell lymphoma 2; VCAM-1, vascular cell adhesion molecule-1
